MNXR130522: gentamicin 3-N-acetyltransferase

Reaction: acetyl-CoA + gentamycin A = N3'-Acetylgentamicin A + CoA
Not balanced or not checked.
Compounds:
- acetyl-CoA (MNXM1104266; chebi:57288), C23H34N7O17P3S, charge -4, SMILES CC(=O)SCCNC(=O)CCNC(=O)[C@H](O)C(C)(C)COP(=O)([O-])OP(=O)([O-])OC[C@H]1O[C@@H](N2C=NC3=C2N=CN=C3N)[C@H](O)[C@@H]1OP(=O)([O-])[O-]
- gentamycin A (MNXM727138; chebi:28418), C18H36N4O10, charge 0, SMILES CN[C@H]1[C@H](O)[C@H](O[C@@H]2[C@@H](O)[C@H](O[C@H]3O[C@H](CO)[C@@H](O)[C@H](O)[C@H]3N)[C@@H](N)C[C@H]2N)OC[C@@H]1O
- N3'-Acetylgentamicin A (MNXM168621; sabiorkM:26591)
- CoA (MNXM727276; chebi:57287), C21H32N7O16P3S, charge -4, SMILES CC(C)(COP(=O)([O-])OP(=O)([O-])OC[C@H]1O[C@@H](N2C=NC3=C2N=CN=C3N)[C@H](O)[C@@H]1OP(=O)([O-])[O-])[C@@H](O)C(=O)NCCC(=O)NCCS
EC numbers: 2.3.1.60 (gentamicin 3-N-acetyltransferase)

The same reaction in each source database:
- SABIO-RK 11466: Acetyl-CoA + Gentamicin A = Coenzyme A + N3'-Acetylgentamicin A
